Organism: Corynebacterium glutamicum (strain R)

Sub-pathway: (S)-dihydroorotate from bicarbonate
Step 2 of 3: Aspartate carbamoyltransferase catalytic subunit, gene pyrB (cgR_1661), UniProt A4QEI7, EC 2.1.3.2
  carbamoyl phosphate + L-aspartate = N-carbamoyl-L-aspartate + phosphate + H(+) [RHEA:20013]
  Evidence for the pathway: by sequence model

Sub-pathway: orotate from (S)-dihydroorotate (quinone route)
Step 1 of 1: Dihydroorotate dehydrogenase (quinone), gene pyrD (cgR_1578), UniProt A4QEA4, EC 1.3.5.2
  (S)-dihydroorotate + a quinone = orotate + a quinol [RHEA:30187]
  Cofactors: FMN
  Location: Cell membrane; Peripheral membrane protein
  Evidence for the pathway: by sequence model

Sub-pathway: UMP from orotate
Step 1 of 2: Orotate phosphoribosyltransferase, gene pyrE (cgR_2670), UniProt A4QHG9, EC 2.4.2.10
  orotidine 5'-phosphate + diphosphate = orotate + 5-phospho-alpha-D-ribose 1-diphosphate [RHEA:10380]
  Cofactors: Mg(2+)
  Evidence for the pathway: by sequence model
Step 2 of 2: Orotidine 5'-phosphate decarboxylase, gene pyrF (cgR_1657), UniProt A4QEI3, EC 4.1.1.23
  orotidine 5'-phosphate + H(+) = UMP + CO2 [RHEA:11596]
  Evidence for the pathway: by sequence model

Pathway: UMP biosynthesis via de novo pathway (pyrimidine metabolism) in Corynebacterium glutamicum (strain R).
